Caption: The mechanism through which TAZ activates EGFR signaling pathway and enhances the sensitivity of EGFR wild-type NSCLC to gefitinib
Paper: TAZ sensitizes EGFR wild-type non-small-cell lung cancer to gefitinib by promoting amphiregulin transcription. Weiwei Yuan, et al. Cell Death Dis. 2019 Apr;10(4):283. PMC6433914, F7
Pathway figure: The mechanism through which TAZ activates EGFR signaling pathway and enhances the sensitivity of EGFR wild-type NSCLC to gefitinib
